NAD biosynthesis from 2-amino-3-carboxymuconate semialdehyde

Source: MetaCyc pathway diagram

Identifier: PWY-5653

Processes:
1. aminocarboxymuconate semialdehyde => quinolinate + H2O
2. PRPP + quinolinate + 2 H+ => CO2 + diphosphate + NaMN
   catalysed by: quinolinate phosphoribosyltransferase (decarboxylating); quinolinate phosphoribosyl transferase (decarboxylating); nicotinate-nucleotide pyrophosphorylase [carboxylating]; quinolinate phosphoribosyltransferase (decarboxylating) [chloroplast]; quinolinate phosphoribosyltransferase (decarboxylating) (needs or is activated by Mg2+) (inhibited by picolinate)
3. NaMN + H+ + ATP => nicotinate adenine dinucleotide + diphosphate
   catalysed by: PNAT-3; nicotinate mononucleotide adenylyltransferase; nicotinamide mononucleotide adenylyltransferase 2; nicotinamide mononucleotide adenylyltransferase 1; nicotinate nucleotide adenylyltransferase (needs or is activated by Ni2+) (inhibited by Hg2+); nicotinamide mononucleotide adenylyltransferase [multifunctional]; NadD (needs or is activated by K+, Mg2+)
4. H2O + gln + ATP + nicotinate adenine dinucleotide => glu + NAD+ + diphosphate + H+ + AMP
   catalysed by: glutamine-dependent NAD synthase; NadE; glutamine-dependent NAD(+) synthetase; NAD synthetase (glutamine dependent)
